Pathway figure: Ingenuity pathway analysis (IPA) of differentially expressed proteins
Paper: Global and quantitative proteomic analysis of dogs infected by avian-like H3N2 canine influenza virus. Shuo Su, et al. Front Microbiol. 2015;6:228. PMC4382988, F4
Text mining of the figure suggests these Homo sapiens genes: HP, PLVAP, PRPH, ORM1, KRT15, KRT1, SERPINE1, XDH, IGHE, ERAP2, KRT17, KRT4, RTKN, MATN1, CTSS, HAPLN1, FMOD, LUM, DCN, ACTA2, TAGLN, DPT, TRIM22, BST2, TAPBP, ISG20, PML, ISG15, LAP3, OAS3, NCKIPSD, CTSD, SAMHD1, MZB1, HSPA2, PYCARD, USP13, PSME2, SERPINE2, BPIFA1, BPIFB1

Caption: Ingenuity pathway analysis (IPA) of differentially expressed proteins. (A) Cancer, free radical, scavenging, dermatological disease, and conditions; (B) Cancer, developmental disorder, and muscular and skeletal disorders; (C) Antimicrobial response, inflammatory diseases, and antigen presentation; (D) Hematological disease, immunological diseases, and infectious disease. Red, significantly up-regulated proteins; pink, moderately up-regulated proteins; light green, moderately down-regulated proteins; dark green, significantly down-regulated proteins; white, proteins known to be in the network but not identified in our study.
